Curated chemical-gene interactions, Comparative Toxicogenomics Database (part 3 of 15)
Organism: Homo sapiens

- [the compound results in increased abundance of [Particulate Matter co-treated with Polycyclic Aromatic Hydrocarbons]] which results in increased expression of CD9 mRNA (PMID 29432896)
- [[the compound co-treated with isobutyl alcohol] results in increased abundance of [Particulate Matter co-treated with Polycyclic Aromatic Hydrocarbons]] which results in decreased expression of CD99L2 mRNA (PMID 29432896)
- [the compound results in increased abundance of [Particulate Matter co-treated with Polycyclic Aromatic Hydrocarbons]] which results in decreased expression of CD99L2 mRNA (PMID 29432896)
- [[the compound co-treated with isobutyl alcohol] results in increased abundance of [Particulate Matter co-treated with Polycyclic Aromatic Hydrocarbons]] which results in decreased expression of CDC20 mRNA (PMID 29432896)
- [[the compound co-treated with 1-Butanol] results in increased abundance of [Particulate Matter co-treated with Polycyclic Aromatic Hydrocarbons]] which results in decreased expression of CDC26 mRNA (PMID 29432896)
- [the compound results in increased abundance of [Particulate Matter co-treated with Polycyclic Aromatic Hydrocarbons]] which results in decreased expression of CDC26 mRNA (PMID 29432896)
- [the compound results in increased abundance of [Particulate Matter co-treated with Polycyclic Aromatic Hydrocarbons]] which results in increased expression of CDC34 mRNA (PMID 29432896)
- [[the compound co-treated with 1-Butanol] results in increased abundance of [Particulate Matter co-treated with Polycyclic Aromatic Hydrocarbons]] which results in increased expression of CDCP1 mRNA (PMID 29432896)
- [the compound results in increased abundance of [Particulate Matter co-treated with Polycyclic Aromatic Hydrocarbons]] which results in increased expression of CDCP1 mRNA (PMID 29432896)
- [[the compound co-treated with 1-Butanol] results in increased abundance of [Particulate Matter co-treated with Polycyclic Aromatic Hydrocarbons]] which results in increased expression of CDH1 mRNA (PMID 29432896)
- [[the compound co-treated with Ethanol] results in increased abundance of [Particulate Matter co-treated with Polycyclic Aromatic Hydrocarbons]] which results in increased expression of CDH1 mRNA (PMID 29432896)
- [[the compound co-treated with isobutyl alcohol] results in increased abundance of [Particulate Matter co-treated with Polycyclic Aromatic Hydrocarbons]] which affects the expression of CDH1 mRNA (PMID 29432896)
- [[the compound co-treated with isobutyl alcohol] results in increased abundance of [Particulate Matter co-treated with Polycyclic Aromatic Hydrocarbons]] which results in increased expression of CDH1 mRNA (PMID 29432896)
- [the compound results in increased abundance of [Particulate Matter co-treated with Polycyclic Aromatic Hydrocarbons]] which results in increased expression of CDH1 mRNA (PMID 29432896)
- [[the compound co-treated with 1-Butanol] results in increased abundance of [Particulate Matter co-treated with Polycyclic Aromatic Hydrocarbons]] which results in increased expression of CDH3 mRNA (PMID 29432896)
- [[the compound co-treated with Ethanol] results in increased abundance of [Particulate Matter co-treated with Polycyclic Aromatic Hydrocarbons]] which results in increased expression of CDH3 mRNA (PMID 29432896)
- [[the compound co-treated with isobutyl alcohol] results in increased abundance of [Particulate Matter co-treated with Polycyclic Aromatic Hydrocarbons]] which results in increased expression of CDH3 mRNA (PMID 29432896)
- [the compound results in increased abundance of [Particulate Matter co-treated with Polycyclic Aromatic Hydrocarbons]] which results in increased expression of CDH3 mRNA (PMID 29432896)
- [[the compound co-treated with 1-Butanol] results in increased abundance of [Particulate Matter co-treated with Polycyclic Aromatic Hydrocarbons]] which results in increased expression of CDK10 mRNA (PMID 29432896)
- [[the compound co-treated with 1-Butanol] results in increased abundance of [Particulate Matter co-treated with Polycyclic Aromatic Hydrocarbons]] which results in increased expression of CDK5RAP3 mRNA (PMID 29432896)
- [[the compound co-treated with 1-Butanol] results in increased abundance of [Particulate Matter co-treated with Polycyclic Aromatic Hydrocarbons]] which results in increased expression of CDKN1A mRNA (PMID 29432896)
- [[the compound co-treated with Ethanol] results in increased abundance of [Particulate Matter co-treated with Polycyclic Aromatic Hydrocarbons]] which results in increased expression of CDKN1A mRNA (PMID 29432896)
- [[the compound co-treated with isobutyl alcohol] results in increased abundance of [Particulate Matter co-treated with Polycyclic Aromatic Hydrocarbons]] which results in increased expression of CDKN1A mRNA (PMID 29432896)
- [the compound results in increased abundance of [Particulate Matter co-treated with Polycyclic Aromatic Hydrocarbons]] which results in increased expression of CDKN1A mRNA (PMID 29432896)
- [the compound results in increased abundance of [Particulate Matter co-treated with Polycyclic Aromatic Hydrocarbons]] which results in increased expression of CDKN2A mRNA (PMID 29432896)
- [the compound results in increased abundance of [Particulate Matter co-treated with Polycyclic Aromatic Hydrocarbons]] which results in increased expression of CDKN2AIPNL mRNA (PMID 29432896)
- [the compound results in increased abundance of [Particulate Matter co-treated with Polycyclic Aromatic Hydrocarbons]] which results in decreased expression of CDT1 mRNA (PMID 29432896)
- [[the compound co-treated with Ethanol] results in increased abundance of [Particulate Matter co-treated with Polycyclic Aromatic Hydrocarbons]] which results in increased expression of CEBPD mRNA (PMID 29432896)
- [the compound results in increased abundance of [Particulate Matter co-treated with Polycyclic Aromatic Hydrocarbons]] which results in increased expression of CEBPD mRNA (PMID 29432896)
- [[the compound co-treated with 1-Butanol] results in increased abundance of [Particulate Matter co-treated with Polycyclic Aromatic Hydrocarbons]] which results in increased expression of CEBPG mRNA (PMID 29432896)
- [the compound results in increased abundance of [Particulate Matter co-treated with Polycyclic Aromatic Hydrocarbons]] which results in increased expression of CEBPG mRNA (PMID 29432896)
- [the compound results in increased abundance of [Particulate Matter co-treated with Polycyclic Aromatic Hydrocarbons]] which results in increased expression of CEL mRNA (PMID 29432896)
- [[the compound co-treated with 1-Butanol] results in increased abundance of [Particulate Matter co-treated with Polycyclic Aromatic Hydrocarbons]] which results in increased expression of CEMIP2 mRNA (PMID 29432896)
- [the compound results in increased abundance of [Particulate Matter co-treated with Polycyclic Aromatic Hydrocarbons]] which results in increased expression of CEMIP2 mRNA (PMID 29432896)
- [[the compound co-treated with 1-Butanol] results in increased abundance of [Particulate Matter co-treated with Polycyclic Aromatic Hydrocarbons]] which results in decreased expression of CENPA mRNA (PMID 29432896)
- [[the compound co-treated with isobutyl alcohol] results in increased abundance of [Particulate Matter co-treated with Polycyclic Aromatic Hydrocarbons]] which results in decreased expression of CENPA mRNA (PMID 29432896)
- [[the compound co-treated with isobutyl alcohol] results in increased abundance of [Particulate Matter co-treated with Polycyclic Aromatic Hydrocarbons]] which results in decreased expression of CENPF mRNA (PMID 29432896)
- [[the compound co-treated with Ethanol] results in increased abundance of [Particulate Matter co-treated with Polycyclic Aromatic Hydrocarbons]] which results in increased expression of CENPM mRNA (PMID 29432896)
- [[the compound co-treated with 1-Butanol] results in increased abundance of [Particulate Matter co-treated with Polycyclic Aromatic Hydrocarbons]] which results in increased expression of CEP19 mRNA (PMID 29432896)
- [the compound results in increased abundance of [Particulate Matter co-treated with Polycyclic Aromatic Hydrocarbons]] which results in increased expression of CEP19 mRNA (PMID 29432896)
- [[the compound co-treated with 1-Butanol] results in increased abundance of [Particulate Matter co-treated with Polycyclic Aromatic Hydrocarbons]] which results in decreased expression of CEP192 mRNA (PMID 29432896)
- [[the compound co-treated with isobutyl alcohol] results in increased abundance of [Particulate Matter co-treated with Polycyclic Aromatic Hydrocarbons]] which results in decreased expression of CEP192 mRNA (PMID 29432896)
- [the compound results in increased abundance of [Particulate Matter co-treated with Polycyclic Aromatic Hydrocarbons]] which results in decreased expression of CEP192 mRNA (PMID 29432896)
- [[the compound co-treated with 1-Butanol] results in increased abundance of [Particulate Matter co-treated with Polycyclic Aromatic Hydrocarbons]] which results in decreased expression of CEP85 mRNA (PMID 29432896)
- [[the compound co-treated with 1-Butanol] results in increased abundance of [Particulate Matter co-treated with Polycyclic Aromatic Hydrocarbons]] which results in decreased expression of CEPT1 mRNA (PMID 29432896)
- [the compound results in increased abundance of [Particulate Matter co-treated with Polycyclic Aromatic Hydrocarbons]] which results in decreased expression of CEPT1 mRNA (PMID 29432896)
- [[the compound co-treated with Ethanol] results in increased abundance of [Particulate Matter co-treated with Polycyclic Aromatic Hydrocarbons]] which results in decreased expression of CETN3 mRNA (PMID 29432896)
- [[the compound co-treated with 1-Butanol] results in increased abundance of [Particulate Matter co-treated with Polycyclic Aromatic Hydrocarbons]] which results in increased expression of CFAP251 mRNA (PMID 29432896)
- [[the compound co-treated with Ethanol] results in increased abundance of [Particulate Matter co-treated with Polycyclic Aromatic Hydrocarbons]] which results in increased expression of CFAP251 mRNA (PMID 29432896)
- [[the compound co-treated with isobutyl alcohol] results in increased abundance of [Particulate Matter co-treated with Polycyclic Aromatic Hydrocarbons]] which results in increased expression of CFAP251 mRNA (PMID 29432896)
- [the compound results in increased abundance of [Particulate Matter co-treated with Polycyclic Aromatic Hydrocarbons]] which results in increased expression of CFAP251 mRNA (PMID 29432896)
- [[the compound co-treated with Ethanol] results in increased abundance of [Particulate Matter co-treated with Polycyclic Aromatic Hydrocarbons]] which results in decreased expression of CGGBP1 mRNA (PMID 29432896)
- [[the compound co-treated with Ethanol] results in increased abundance of [Particulate Matter co-treated with Polycyclic Aromatic Hydrocarbons]] which results in increased expression of CHAC1 mRNA (PMID 29432896)
- [the compound results in increased abundance of [Particulate Matter co-treated with Polycyclic Aromatic Hydrocarbons]] which results in increased expression of CHAC1 mRNA (PMID 29432896)
- [[the compound co-treated with Ethanol] results in increased abundance of [Particulate Matter co-treated with Polycyclic Aromatic Hydrocarbons]] which results in increased expression of CHCHD2P6 mRNA (PMID 29432896)
- [[the compound co-treated with isobutyl alcohol] results in increased abundance of [Particulate Matter co-treated with Polycyclic Aromatic Hydrocarbons]] which results in increased expression of CHCHD2P6 mRNA (PMID 29432896)
- [[the compound co-treated with isobutyl alcohol] results in increased abundance of [Particulate Matter co-treated with Polycyclic Aromatic Hydrocarbons]] which results in decreased expression of CHD9 mRNA (PMID 29432896)
- [[the compound co-treated with 1-Butanol] results in increased abundance of [Particulate Matter co-treated with Polycyclic Aromatic Hydrocarbons]] which results in increased expression of CHMP1A mRNA (PMID 29432896)
- [the compound results in increased abundance of [Particulate Matter co-treated with Polycyclic Aromatic Hydrocarbons]] which results in increased expression of CHMP1A mRNA (PMID 29432896)
- [the compound results in increased abundance of [Particulate Matter co-treated with Polycyclic Aromatic Hydrocarbons]] which results in increased expression of CHRNA5 mRNA (PMID 29432896)
- [[the compound co-treated with 1-Butanol] results in increased abundance of [Particulate Matter co-treated with Polycyclic Aromatic Hydrocarbons]] which results in decreased expression of CHST15 mRNA (PMID 29432896)
- [[the compound co-treated with Ethanol] results in increased abundance of [Particulate Matter co-treated with Polycyclic Aromatic Hydrocarbons]] which results in decreased expression of CHST15 mRNA (PMID 29432896)
- [the compound results in increased abundance of [Particulate Matter co-treated with Polycyclic Aromatic Hydrocarbons]] which results in decreased expression of CHST15 mRNA (PMID 29432896)
- [[the compound co-treated with 1-Butanol] results in increased abundance of [Particulate Matter co-treated with Polycyclic Aromatic Hydrocarbons]] which results in decreased expression of CHST7 mRNA (PMID 29432896)
- [[the compound co-treated with isobutyl alcohol] results in increased abundance of [Particulate Matter co-treated with Polycyclic Aromatic Hydrocarbons]] which results in decreased expression of CHTOP mRNA (PMID 29432896)
- [[the compound co-treated with Ethanol] results in increased abundance of [Particulate Matter co-treated with Polycyclic Aromatic Hydrocarbons]] which results in increased expression of CIRBP mRNA (PMID 29432896)
- [[the compound co-treated with 1-Butanol] results in increased abundance of [Particulate Matter co-treated with Polycyclic Aromatic Hydrocarbons]] which results in increased expression of CITED2 mRNA (PMID 29432896)
- [[the compound co-treated with 1-Butanol] results in increased abundance of [Particulate Matter co-treated with Polycyclic Aromatic Hydrocarbons]] which results in increased expression of CITED4 mRNA (PMID 29432896)
- [[the compound co-treated with isobutyl alcohol] results in increased abundance of [Particulate Matter co-treated with Polycyclic Aromatic Hydrocarbons]] which results in increased expression of CITED4 mRNA (PMID 29432896)
- [[the compound co-treated with isobutyl alcohol] results in increased abundance of [Particulate Matter co-treated with Polycyclic Aromatic Hydrocarbons]] which results in decreased expression of CKLF mRNA (PMID 29432896)
- [[the compound co-treated with 1-Butanol] results in increased abundance of [Particulate Matter co-treated with Polycyclic Aromatic Hydrocarbons]] which results in increased expression of CKMT1A mRNA (PMID 29432896)
- [[the compound co-treated with Ethanol] results in increased abundance of [Particulate Matter co-treated with Polycyclic Aromatic Hydrocarbons]] which results in increased expression of CKMT1A mRNA (PMID 29432896)
- [[the compound co-treated with 1-Butanol] results in increased abundance of [Particulate Matter co-treated with Polycyclic Aromatic Hydrocarbons]] which results in decreased expression of CKS2 mRNA (PMID 29432896)
- [[the compound co-treated with Ethanol] results in increased abundance of [Particulate Matter co-treated with Polycyclic Aromatic Hydrocarbons]] which results in decreased expression of CKS2 mRNA (PMID 29432896)
- [[the compound co-treated with isobutyl alcohol] results in increased abundance of [Particulate Matter co-treated with Polycyclic Aromatic Hydrocarbons]] which results in decreased expression of CKS2 mRNA (PMID 29432896)
- [the compound results in increased abundance of [Particulate Matter co-treated with Polycyclic Aromatic Hydrocarbons]] which results in decreased expression of CKS2 mRNA (PMID 29432896)
- [[the compound co-treated with 1-Butanol] results in increased abundance of [Particulate Matter co-treated with Polycyclic Aromatic Hydrocarbons]] which results in increased expression of CLCF1 mRNA (PMID 29432896)
- [the compound results in increased abundance of [Particulate Matter co-treated with Polycyclic Aromatic Hydrocarbons]] which results in increased expression of CLCF1 mRNA (PMID 29432896)
- [[the compound co-treated with 1-Butanol] results in increased abundance of [Particulate Matter co-treated with Polycyclic Aromatic Hydrocarbons]] which results in decreased expression of CLCN6 mRNA (PMID 29432896)
- [[the compound co-treated with isobutyl alcohol] results in increased abundance of [Particulate Matter co-treated with Polycyclic Aromatic Hydrocarbons]] which results in decreased expression of CLCN6 mRNA (PMID 29432896)
- [the compound results in increased abundance of [Particulate Matter co-treated with Polycyclic Aromatic Hydrocarbons]] which results in decreased expression of CLCN6 mRNA (PMID 29432896)
- [[the compound co-treated with 1-Butanol] results in increased abundance of [Particulate Matter co-treated with Polycyclic Aromatic Hydrocarbons]] which results in increased expression of CLDN1 mRNA (PMID 29432896)
- [[the compound co-treated with Ethanol] results in increased abundance of [Particulate Matter co-treated with Polycyclic Aromatic Hydrocarbons]] which results in increased expression of CLDN1 mRNA (PMID 29432896)
- [[the compound co-treated with isobutyl alcohol] results in increased abundance of [Particulate Matter co-treated with Polycyclic Aromatic Hydrocarbons]] which results in increased expression of CLDN1 mRNA (PMID 29432896)
- [the compound results in increased abundance of [Particulate Matter co-treated with Polycyclic Aromatic Hydrocarbons]] which results in increased expression of CLDN1 mRNA (PMID 29432896)
- [[the compound co-treated with 1-Butanol] results in increased abundance of [Particulate Matter co-treated with Polycyclic Aromatic Hydrocarbons]] which results in increased expression of CLDN7 mRNA (PMID 29432896)
- [[the compound co-treated with Ethanol] results in increased abundance of [Particulate Matter co-treated with Polycyclic Aromatic Hydrocarbons]] which results in increased expression of CLDN7 mRNA (PMID 29432896)
- [the compound results in increased abundance of [Particulate Matter co-treated with Polycyclic Aromatic Hydrocarbons]] which results in increased expression of CLDN7 mRNA (PMID 29432896)
- [[the compound co-treated with 1-Butanol] results in increased abundance of [Particulate Matter co-treated with Polycyclic Aromatic Hydrocarbons]] which results in increased expression of CLSTN1 mRNA (PMID 29432896)
- [[the compound co-treated with 1-Butanol] results in increased abundance of [Particulate Matter co-treated with Polycyclic Aromatic Hydrocarbons]] which results in increased expression of CMIP mRNA (PMID 29432896)
- [[the compound co-treated with Ethanol] results in increased abundance of [Particulate Matter co-treated with Polycyclic Aromatic Hydrocarbons]] which results in increased expression of CMIP mRNA (PMID 29432896)
- [the compound results in increased abundance of [Particulate Matter co-treated with Polycyclic Aromatic Hydrocarbons]] which results in increased expression of CMIP mRNA (PMID 29432896)
- [[the compound co-treated with 1-Butanol] results in increased abundance of [Particulate Matter co-treated with Polycyclic Aromatic Hydrocarbons]] which results in increased expression of CMTM3 mRNA (PMID 29432896)
- [[the compound co-treated with Ethanol] results in increased abundance of [Particulate Matter co-treated with Polycyclic Aromatic Hydrocarbons]] which results in increased expression of CMTM3 mRNA (PMID 29432896)
- [the compound results in increased abundance of [Particulate Matter co-treated with Polycyclic Aromatic Hydrocarbons]] which results in increased expression of CMTM3 mRNA (PMID 29432896)
- [[the compound co-treated with isobutyl alcohol] results in increased abundance of [Particulate Matter co-treated with Polycyclic Aromatic Hydrocarbons]] which results in decreased expression of CNN2 mRNA (PMID 29432896)
- [the compound results in increased abundance of [Particulate Matter co-treated with Polycyclic Aromatic Hydrocarbons]] which results in decreased expression of CNN3 mRNA (PMID 29432896)
- [[the compound co-treated with isobutyl alcohol] results in increased abundance of [Particulate Matter co-treated with Polycyclic Aromatic Hydrocarbons]] which results in decreased expression of CNPY4 mRNA (PMID 29432896)
- [the compound results in increased abundance of [Particulate Matter co-treated with Polycyclic Aromatic Hydrocarbons]] which results in decreased expression of COA1 mRNA (PMID 29432896)
- [[the compound co-treated with 1-Butanol] results in increased abundance of [Particulate Matter co-treated with Polycyclic Aromatic Hydrocarbons]] which results in increased expression of COA8 mRNA (PMID 29432896)
- [the compound results in increased abundance of [Particulate Matter co-treated with Polycyclic Aromatic Hydrocarbons]] which results in increased expression of COA8 mRNA (PMID 29432896)
- [[the compound co-treated with 1-Butanol] results in increased abundance of [Particulate Matter co-treated with Polycyclic Aromatic Hydrocarbons]] which results in increased expression of COL17A1 mRNA (PMID 29432896)
- [[the compound co-treated with Ethanol] results in increased abundance of [Particulate Matter co-treated with Polycyclic Aromatic Hydrocarbons]] which results in increased expression of COL17A1 mRNA (PMID 29432896)
- [the compound results in increased abundance of [Particulate Matter co-treated with Polycyclic Aromatic Hydrocarbons]] which results in decreased expression of COL5A1 mRNA (PMID 29432896)
- [[the compound co-treated with 1-Butanol] results in increased abundance of [Particulate Matter co-treated with Polycyclic Aromatic Hydrocarbons]] which results in increased expression of COL7A1 mRNA (PMID 29432896)
- [[the compound co-treated with Ethanol] results in increased abundance of [Particulate Matter co-treated with Polycyclic Aromatic Hydrocarbons]] which results in increased expression of COL7A1 mRNA (PMID 29432896)
- [the compound results in increased abundance of [Particulate Matter co-treated with Polycyclic Aromatic Hydrocarbons]] which results in increased expression of COL7A1 mRNA (PMID 29432896)
- [[the compound co-treated with Ethanol] results in increased abundance of [Particulate Matter co-treated with Polycyclic Aromatic Hydrocarbons]] which results in decreased expression of COL8A1 mRNA (PMID 29432896)
- [the compound results in increased abundance of [Particulate Matter co-treated with Polycyclic Aromatic Hydrocarbons]] which results in decreased expression of COL8A1 mRNA (PMID 29432896)
- [[the compound co-treated with isobutyl alcohol] results in increased abundance of [Particulate Matter co-treated with Polycyclic Aromatic Hydrocarbons]] which results in decreased expression of COMMD1 mRNA (PMID 29432896)
- [[the compound co-treated with 1-Butanol] results in increased abundance of [Particulate Matter co-treated with Polycyclic Aromatic Hydrocarbons]] which results in increased expression of COPE mRNA (PMID 29432896)
- [the compound results in increased abundance of [Particulate Matter co-treated with Polycyclic Aromatic Hydrocarbons]] which results in increased expression of COPE mRNA (PMID 29432896)
- [[the compound co-treated with Ethanol] results in increased abundance of [Particulate Matter co-treated with Polycyclic Aromatic Hydrocarbons]] which results in decreased expression of COPS3 mRNA (PMID 29432896)
- [[the compound co-treated with isobutyl alcohol] results in increased abundance of [Particulate Matter co-treated with Polycyclic Aromatic Hydrocarbons]] which results in decreased expression of COQ3 mRNA (PMID 29432896)
- [[the compound co-treated with 1-Butanol] results in increased abundance of [Particulate Matter co-treated with Polycyclic Aromatic Hydrocarbons]] which results in decreased expression of COQ5 mRNA (PMID 29432896)
- [[the compound co-treated with Ethanol] results in increased abundance of [Particulate Matter co-treated with Polycyclic Aromatic Hydrocarbons]] which results in decreased expression of COQ5 mRNA (PMID 29432896)
- [[the compound co-treated with isobutyl alcohol] results in increased abundance of [Particulate Matter co-treated with Polycyclic Aromatic Hydrocarbons]] which results in decreased expression of COQ5 mRNA (PMID 29432896)
- [the compound results in increased abundance of [Particulate Matter co-treated with Polycyclic Aromatic Hydrocarbons]] which results in decreased expression of COQ5 mRNA (PMID 29432896)
- [[the compound co-treated with 1-Butanol] results in increased abundance of [Particulate Matter co-treated with Polycyclic Aromatic Hydrocarbons]] which results in increased expression of COQ6 mRNA (PMID 29432896)
- [[the compound co-treated with 1-Butanol] results in increased abundance of [Particulate Matter co-treated with Polycyclic Aromatic Hydrocarbons]] which results in increased expression of CORO1C mRNA (PMID 29432896)
- [the compound results in increased abundance of [Particulate Matter co-treated with Polycyclic Aromatic Hydrocarbons]] which results in increased expression of CORO7 mRNA (PMID 29432896)
- [[the compound co-treated with isobutyl alcohol] results in increased abundance of [Particulate Matter co-treated with Polycyclic Aromatic Hydrocarbons]] which results in increased expression of COTL1 mRNA (PMID 29432896)
- [[the compound co-treated with Ethanol] results in increased abundance of [Particulate Matter co-treated with Polycyclic Aromatic Hydrocarbons]] which results in decreased expression of COX10 mRNA (PMID 29432896)
- [[the compound co-treated with isobutyl alcohol] results in increased abundance of [Particulate Matter co-treated with Polycyclic Aromatic Hydrocarbons]] which results in decreased expression of COX16 mRNA (PMID 29432896)
- [the compound results in increased abundance of [Particulate Matter co-treated with Polycyclic Aromatic Hydrocarbons]] which results in decreased expression of COX16 mRNA (PMID 29432896)
- [[the compound co-treated with 1-Butanol] results in increased abundance of [Particulate Matter co-treated with Polycyclic Aromatic Hydrocarbons]] which results in decreased expression of COX19 mRNA (PMID 29432896)
- [the compound results in increased abundance of [Particulate Matter co-treated with Polycyclic Aromatic Hydrocarbons]] which results in decreased expression of COX19 mRNA (PMID 29432896)
- [[the compound co-treated with isobutyl alcohol] results in increased abundance of [Particulate Matter co-treated with Polycyclic Aromatic Hydrocarbons]] which results in decreased expression of COX7C mRNA (PMID 29432896)
- [[the compound co-treated with 1-Butanol] results in increased abundance of [Particulate Matter co-treated with Polycyclic Aromatic Hydrocarbons]] which results in decreased expression of CPA4 mRNA (PMID 29432896)
- [[the compound co-treated with Ethanol] results in increased abundance of [Particulate Matter co-treated with Polycyclic Aromatic Hydrocarbons]] which results in decreased expression of CPA4 mRNA (PMID 29432896)
- [[the compound co-treated with isobutyl alcohol] results in increased abundance of [Particulate Matter co-treated with Polycyclic Aromatic Hydrocarbons]] which results in decreased expression of CPA4 mRNA (PMID 29432896)
- [the compound results in increased abundance of [Particulate Matter co-treated with Polycyclic Aromatic Hydrocarbons]] which results in decreased expression of CPA4 mRNA (PMID 29432896)
- [[the compound co-treated with 1-Butanol] results in increased abundance of [Particulate Matter co-treated with Polycyclic Aromatic Hydrocarbons]] which results in decreased expression of CPD mRNA (PMID 29432896)
- [[the compound co-treated with Ethanol] results in increased abundance of [Particulate Matter co-treated with Polycyclic Aromatic Hydrocarbons]] which results in decreased expression of CPD mRNA (PMID 29432896)
- [[the compound co-treated with isobutyl alcohol] results in increased abundance of [Particulate Matter co-treated with Polycyclic Aromatic Hydrocarbons]] which results in decreased expression of CPD mRNA (PMID 29432896)
- [the compound results in increased abundance of [Particulate Matter co-treated with Polycyclic Aromatic Hydrocarbons]] which results in decreased expression of CPD mRNA (PMID 29432896)
- [[the compound co-treated with Ethanol] results in increased abundance of [Particulate Matter co-treated with Polycyclic Aromatic Hydrocarbons]] which results in increased expression of CPT2 mRNA (PMID 29432896)

Compound: Gasoline (MeSH D005742)
